Organism: Rattus norvegicus (Rat)

Sub-pathway: IMP from AMP
Step 1 of 1: AMP deaminase 1, gene Ampd1, UniProt P10759, EC 3.5.4.6
  AMP + H2O + H(+) => IMP + NH4(+) [RHEA:14777] PMID:11102975, PMID:9133604
  Cofactors: Zn(2+)
  Evidence for the pathway: curator inference (PMID:11102975, PMID:9133604)
Step 1 of 1: AMP deaminase 2, gene Ampd2, UniProt Q02356, EC 3.5.4.6
  AMP + H2O + H(+) = IMP + NH4(+) [RHEA:14777]
  Cofactors: Zn(2+)
  Function: AMP deaminase plays a critical role in energy metabolism. Catalyzes the deamination of AMP to IMP and plays an important role in the purine nucleotide cycle (By similarity).
Step 1 of 1: AMP deaminase 3, gene Ampd3, UniProt O09178, EC 3.5.4.6
  AMP + H2O + H(+) => IMP + NH4(+) [RHEA:14777] PMID:9291127
  Cofactors: Zn(2+)
  Function: AMP deaminase plays a critical role in energy metabolism.
  Evidence for the pathway: curator inference (PMID:9291127)

Sub-pathway: IMP from hypoxanthine
Step 1 of 1: Hypoxanthine-guanine phosphoribosyltransferase, gene Hprt1, UniProt P27605, EC 2.4.2.8
  hypoxanthine + 5-phospho-alpha-D-ribose 1-diphosphate => IMP + diphosphate [RHEA:17973]
  guanine + 5-phospho-alpha-D-ribose 1-diphosphate => GMP + diphosphate [RHEA:25424]
  Cofactors: Mg(2+)
  Location: Cytoplasm

Pathway: IMP biosynthesis via salvage pathway (purine metabolism) in Rattus norvegicus (Rat).
